Automatic matches of the figure's words to Homo sapiens gene names (unchecked): RAB11FIP5, PRDX5, HBD, SOD2, DNAJC19, TXN2, GFER, ITGB3, CD9, ITGAV, F2, TIMM9, CHCHD4, TIMM13, TIMM44, VWF, CKMT2, AUH, CHCHD3, CKB, PCCA, TIMM10B, HSP90AB1, GOT2, BDH1, ACADS, HSPA9, MRPL53, TFAM, LRPPRC, IDH3G, SLIRP, IDH2, ISCU, AFG3L2, NNT, SLC25A5, GAA, SNRPC, HADHA, ACO2, OGDHL, VDAC2, OGDH, AK3, PDHB, CS, FXN, GLB1, APOA2, PPIF, FAM162A, SLC25A4, MDH2, BCKDHA, SDHA, COX17, CYCS, DLAT, DLST, APOA1, UQCRC2, COX6B1, PHB2, UQCRB, SLC25A3, MRPL43, SNCA, DLD, TSFM, RPS11, ITIH4, LGALS3, PPA2, MRPL17, COA6, MRPL11, UQCRH, COX6A1, UQCRQ, ATP6V1F, MRPL14, IGF2R, CTSD, COX6C, MRPS18A, COX7C, ATP6V1H, G3BP2, SSBP1, DUT, MRPS18B, ATP6V1B1, CHCHD2, RNASET2, GSTP1, NIT2, GPX3, SOD3, MTHFD1, DPYSL2, ECHDC2, PRDX4, NDUFA2, NDUFA10, NDUFS3, ACAA1, PC, SHMT2, DPYSL3, GMPR2, ATIC, NDUFS2, ASL, PCK2, DCXR, EHHADH, EPB41L3, NDUFB9, NDUFV2, ENO1, GRHPR, EPB41L2, NDUFS8, CNDP2, ALDH7A1, NDUFS1, NDUFS6, ASPN, TJP2, PRELP, CHDH, PALLD, OGN, JUP, PSME2, PSMA6, BGN, PRKAR2A, AKAP12, PLEKHA7, APOB, CTNNA1, PKP4, CNN1, LTF, LYZ, CNN2, MYLK, DHRS4, DCN, MPST, SUOX, MFAP2, TST, TPM4, VCAN, CD44, TLN2, PODXL, KRT19, LCP1, RPS4X, ANXA2, LTA4H, CTSB, AMBP, S100A10

Caption: PPI network of proteins (A) up- and (B) down-regulated in renal oncocytoma. (A) The PPI network of 238 proteins with a high confidence level (0.7), which exceeded one STD from the median, shows 151, proteins with at least one connection (white lines). Unconnected entries have been removed. Significant (p-value < 0.01) protein differences are represented as a square node, others as a circle shape. Small nodes indicate proteins with a z-score < 1 in the mitochondrial data set (Figure ), which were therefore not considered as regulated. The density of each protein node resembles the log2 fold change of oncocytoma versus kidney tissue, ranging from very light (0.92) to very dark (5.84). Identified clusters are indicated in color. Reactome pathways: mitochondrial protein transport (blue), Fatty acid metabolism (ochre), TCA cycle (green) and OXPHOS (red). Manual cluster: mitochondrial ribosome (turquoise), ROS related proteins (pink) and V-ATPase (purple). (B) The PPI network of 222 proteins with a high confidence level (0.7), which exceeded one STD from the median, shows 122, proteins with at least one connection (white lines). Unconnected entries have been removed. Significant (p-value < 0.01) protein differences are represented as a square node, others as a circle shape. The density of each protein node resembles the log2 fold change of oncocytoma versus kidney tissue, ranging from very light (−0.67) to very dark (−5.65). Identified clusters are indicated in color. Reactome pathways: cell cell communication (green), muscle contraction (purple) and OXPHOS (red). KEGG pathway: glycolysis (ochre). Manual cluster: ROS related proteins (pink) and collagen (blue).
Paper: Renal oncocytoma characterized by the defective complex I of the respiratory chain boosts the synthesis of the ROS scavenger glutathione. Gerrit Kürschner, et al. Oncotarget. 2017 Dec 1;8(62):105882-105904. PMC5739687, Figure 3
Pathway figure: PPI network of proteins (A) up- and (B) down-regulated in renal oncocytoma
